Caption: Expected ROS-mediated effects of targeted therapies. In addition to the respective signalling pathway that a targeted agent affects, the diagram represents their putative ROS-related effects. CRC: colorectal cancer; GISTs: gastrointestinal stromal tumours; RCC: renal cell carcinoma; ROS: reactive oxygen species; O2•−: superoxide; H2O2: hydrogen peroxide; NO•: nitric oxide; ΔΨ: mitochondrial membrane polarity; TCA: tricarboxylic acid cycle; m: methylation; NFE2L2: nuclear factor erythroid 2-related factor 2.
Paper: Reactive Oxygen Species-Mediated Mechanisms of Action of Targeted Cancer Therapy. Hanna-Riikka Teppo, et al. Oxid Med Cell Longev. 2017;2017:1485283. PMC5494102, F1
Pathway figure: Expected ROS-mediated effects of targeted therapies
